Pathway figure: Fructose Metabolism
Paper: Fructose: Metabolic signal and modern hazard. Richard J Johnson, et al. Nat Metab. 2026 May;8(5). PMC13178449, F2

Caption: The chemical pathway from fructose to triose phosphates is diagramed with all known end products from fructose. The structures of metabolic intermediates are shown with names in bold. The structures of the hexoses are in the b-anomeric forms utilized by the enzymes, which are noted in italics. Glycerate enters glycolysis as 2-phosphoglycerate via glycerate kinase (not shown). The major pathways, glycolysis and de novo lipogenesis (DNL) to which these triose phosphates enter (thick arrows) are noted by gray boxes
